Pathway figure: Canonical aryl hydrocarbon receptor (AhR) activation pathway
Paper: Does NLRP3 Inflammasome and Aryl Hydrocarbon Receptor Play an Interlinked Role in Bowel Inflammation and Colitis-Associated Colorectal Cancer?. Ivan Qi Han Ngui, et al. Molecules. 2020 May;25(10):2427. PMC7287590, Figure 3
Text mining of the figure suggests these Homo sapiens genes: AIP, AHR, ARNT, AR, ABR
